A drug group

The drug group described above: Arfolitixorin
KEGG drug group DG03254

Members:
- D11447  Arfolitixorin (USAN/INN)
- D12528  Arfolitixorin sulfate (JAN)
